Hexadecatetraenoic Acid (cpd29960) in ModelSEED biochemistry

Formed in:
- NADH + O2 + 3 H+ + Hexadecatrienoic Acid <=> 2 H2O + NAD + Hexadecatetraenoic Acid (rxn33904, EC 1.14.99.-)
Consumed in:
- ATP + CoA + Hexadecatetraenoic Acid <=> PPi + AMP + C (rxn33916, EC 6.2.1.3)